Pathway: LPS lipid A biosynthesis
Organism: Cronobacter sakazakii (strain ATCC BAA-894) (Enterobacter sakazakii)

Class: Bacterial outer membrane biogenesis

Member: Bifunctional protein GlmU, gene glmU (ESA_04002), UniProt A7MMY0, EC 2.7.7.23, 2.3.1.157
  alpha-D-glucosamine 1-phosphate + acetyl-CoA = N-acetyl-alpha-D-glucosamine 1-phosphate + CoA + H(+) [RHEA:13725]
  N-acetyl-alpha-D-glucosamine 1-phosphate + UTP + H(+) = UDP-N-acetyl-alpha-D-glucosamine + diphosphate [RHEA:13509]
  Cofactors: Mg(2+)
  Location: Cytoplasm
  Function: Catalyzes the last two sequential reactions in the de novo biosynthetic pathway for UDP-N-acetylglucosamine (UDP-GlcNAc). The C-terminal domain catalyzes the transfer of acetyl group from acetyl coenzyme A to glucosamine-1-phosphate (GlcN-1-P) to produce N-acetylglucosamine-1-phosphate (GlcNAc-1-P), which is converted into UDP-GlcNAc by the transfer of uridine 5-monophosphate (from uridine 5-triphosphate), a reaction catalyzed by the N-terminal domain.
  Evidence for the pathway: by sequence model
